Pathway figure: RdgBB binds PA derived from the phospholipase D signaling pathway
Paper: Phosphatidylinositol Transfer Protein, Cytoplasmic 1 (PITPNC1) Binds and Transfers Phosphatidic Acid. Kathryn Garner, et al. J Biol Chem. 2012 Sep 14;287(38):32263-32276. PMC3442557, FIGURE 13

Caption: RdgBβ binds PA derived from the phospholipase D signaling pathway. The molecular species of PA bound by RdgBβ is similar to that present in PC. Other evidence to support this is the ability of the PLD inhibitor FIPI to inhibit GTPγS-stimulated PA binding to RdgBβ.
